Text mining of the figure suggests these Homo sapiens genes: MTOR, TRADD, TRAF2, SOCS3, LEP, LEPR, STAT3, POMC, AGRP, NPY

Caption: KEGG network diagram of the adipocytokine signaling pathway. White boxes: biological pathway maps. Green boxes: genes or gene products. Circles: molecules. Solid line arrows: direct relationships or molecular interactions. Dashed line arrows: indirect relationships or unknown reactions. Green boxes + arrows + circles + arrows = gene expression relationship. Red indicates differentially expressed transcripts after HFD exposure in brown adipose tissue (BAT)
Paper: Molecular Pathways Linking High-Fat Diet and PM2.5 Exposure to Metabolically Abnormal Obesity: A Systematic Review and Meta-Analysis. Sagrario Lobato, et al. Biomolecules. 2024 Dec;14(12). PMC11674716, F7
Pathway figure: KEGG network diagram of the adipocytokine signaling pathway
